DHODH (Homo sapiens): relations recorded in KEGG
The pairs below are inferred automatically from reactions and complexes. Any citations are for those, not for the pair itself.

DHODH catalyses a step that follows the step catalysed by BBOX1; OXCT2; PLOD1; PLOD2; PLOD3; TMLHE.
DHODH catalyses a step that precedes the step catalysed by OXCT2.